Type: complex
Organism: Homo sapiens

Curated causal relations that act on it:
MTX1 (Metaxin-1) is a component of [this complex].
  Evidence (PMID 31387448): The [this complex] of the outer membrane mediates insertion of β-barrel proteins into the outer membrane. hSam50 associates with MTX1 and MTX2.

MTX2 (Metaxin-2) is a component of [this complex].
  Evidence (PMID 31387448): The [this complex] of the outer membrane mediates insertion of β-barrel proteins into the outer membrane. hSam50 associates with MTX1 and MTX2.

SAMM50 (Sorting and assembly machinery component 50 homolog) is a component of [this complex].
  Evidence (PMID 31387448): The [this complex] of the outer membrane mediates insertion of β-barrel proteins into the outer membrane. hSam50 associates with MTX1 and MTX2.

Regulated entity: SAM complex
Identifier: SIGNOR-C422
Members: MTX2, MTX1, SAMM50